Regulon: TrpR regulon
Species: Vibrio shilonii AK1
Database: RegPrecise 3
Biological process: Tryptophan biosynthesis
Effector: Tryptophan
Regulator family: TrpR
Regulator locus tag: VSAK1_14107
Regulog: TrpR - Vibrionales
Regulator type: Transcription factor
Regulation mode: repressor
Size: 8 genes in 3 operons
Method: comparative genomics reconstruction; positions are relative to the first gene's start codon

Regulated operons:
Operon COG0733
  Site: TGTACCAGCAAACTAGTACG at -22 (score 5.9)
  COG0733 (VSAK1_12140): Predicted tryptophan transporter, SNF family
Operon trpE-trpD_a-trpD_b-trpC-trpB-trpA
  Site: CGAACTAGTTAACTAGTACG at -333 (score 6.5)
  trpE (VSAK1_01022): Anthranilate synthase, aminase component (EC 4.1.3.27)
  trpD_a (VSAK1_01017): Anthranilate synthase, amidotransferase component (EC 4.1.3.27)
  trpD_b (VSAK1_01012): Anthranilate phosphoribosyltransferase (EC 2.4.2.18)
  trpC (VSAK1_01007): Indole-3-glycerol phosphate synthase (EC 4.1.1.48) / Phosphoribosylanthranilate isomerase (EC 5.3.1.24)
  trpB (VSAK1_01002): Tryptophan synthase beta chain (EC 4.2.1.20)
  trpA (VSAK1_00997): Tryptophan synthase alpha chain (EC 4.2.1.20)
Operon aroA
  Site: AGTACTAGCTGGCTAGTACT at -160 (score 5.1)
  aroA (VSAK1_04012): 5-Enolpyruvylshikimate-3-phosphate synthase (EC 2.5.1.19)
